A compound

[Properties]
  Formula: C20H32O
  Exact mass: 288.2453
  Mol weight: 288.47

[Reactions]
  (-)-Abietadiene + [Reduced NADPH---hemoprotein reductase] + Oxygen <=> this compound + [Oxidized NADPH---hemoprotein reductase] + H2O (R06351, EC 1.14.14.144)
  this compound + [Reduced NADPH---hemoprotein reductase] + Oxygen <=> Abietal + [Oxidized NADPH---hemoprotein reductase] + 2 H2O (R06354, EC 1.14.14.145)
  this compound + [Reduced NADPH---hemoprotein reductase] + Oxygen <=> Abieta-7,13-dien-18,18-diol + [Oxidized NADPH---hemoprotein reductase] + H2O (R10077, EC 1.14.14.145, 1.14.13.109)
  this compound + 2 [Reduced NADPH---hemoprotein reductase] + 2 Oxygen <=> Abietate + 2 [Oxidized NADPH---hemoprotein reductase] + 3 H2O (R12122, EC 1.14.14.145)

[Pathways]
  Diterpenoid biosynthesis (map00904)
  Metabolic pathways (map01100)
  Biosynthesis of secondary metabolites (map01110)

[Classification]
  Lipids > PR  Prenol lipids > PR01 Isoprenoids > PR0104 C20 isoprenoids (diterpenes) > PR010405 Abietane diterpenoids

Name of this compound: Abietinol
KEGG compound C11882
Also called: Abietol; Abieta-7,13-dien-18-ol; ((1R,4aR,4bR,10aR)-7-Isopropyl-1,4a-dimethyl-1,2,3,4,4a,4b,5,6,10,10a-decahydrophenanthren-1-yl)methanol

[Cross-references]
  CAS: 666-84-2
  PubChem: 14044
  ChEBI: 29510
  LIPIDMAPS: LMPR0104050006
  KNApSAcK: C00000870
  J-GLOBAL: J37.478D
